Pathway: protoporphyrin-IX biosynthesis
Organism: Bordetella avium (strain 197N)

Class: Porphyrin-containing compound metabolism

Sub-pathway: 5-aminolevulinate from L-glutamyl-tRNA(Glu)
Step 1 of 2: Glutamyl-tRNA reductase, gene hemA (BAV0296), UniProt Q2KZZ5, EC 1.2.1.70
  (S)-4-amino-5-oxopentanoate + tRNA(Glu) + NADP(+) = L-glutamyl-tRNA(Glu) + NADPH + H(+) [RHEA:12344]
  Evidence for the pathway: by sequence model
Step 2 of 2: Glutamate-1-semialdehyde 2,1-aminomutase, gene hemL (BAV3016), UniProt Q2KUS4, EC 5.4.3.8
  (S)-4-amino-5-oxopentanoate = 5-aminolevulinate [RHEA:14265]
  Cofactors: pyridoxal 5'-phosphate
  Location: Cytoplasm
  Evidence for the pathway: by sequence model
